Text mining of the figure suggests these Homo sapiens genes: GPI, GNPNAT1, PGM3, NAGK, UAP1, OGT, OGA

Caption: Hexosamine Biosynthetic Pathway (HBP). Schematic showing enzymes and substrates involved in de novo and salvage HBP. Created with BioRender.
Paper: Single cell and bulk RNA expression analyses identify enhanced hexosamine biosynthetic pathway and O-GlcNAcylation in acute myeloid leukemia blasts and stem cells. Robert Schauner, et al. Front Immunol. 2024;15:1327405. PMC11004450, F1
Pathway figure: Single cell and bulk RNA expression analyses identify enhanced hexosamine biosynthetic pathway and O-GlcNAcylation in acute myeloid leukemia blasts and stem cells
